(S)-2-ureidoglycine + H2O = urea + glyoxylate + NH4(+)
Rhea reaction RHEA:33871

Left side:
- (S)-2-ureidoglycine [(S)-2-ureidoglycine zwitterion]: CHEBI:59947; formula C3H7N3O3, charge 0; SMILES NC(=O)N[C@H]([NH3+])C(=O)[O-]
- H2O [water]: CHEBI:15377; formula H2O, charge 0; SMILES O
Right side:
- urea: CHEBI:16199; formula CH4N2O, charge 0; SMILES NC(N)=O
- glyoxylate: CHEBI:36655; formula C2HO3, charge -1; SMILES O=CC(=O)[O-]
- NH4(+) [ammonium]: CHEBI:28938; formula H4N, charge 1; SMILES [NH4+]
Reaction SMILES (left to right): NC(=O)N[C@H]([NH3+])C(=O)[O-].[H]O[H]>>NC(N)=O.[H]C(=O)C(=O)[O-].[H][N+]([H])([H])[H]
Status: approved, chemically balanced.

Literature: PMID:20852637, PMID:11344136
